Organism: Mus musculus
Source: PhosphoSitePlus disease-associated sites

Proteins with increased modification (1):
- Syk (spleen tyrosine kinase): Y520-p increased (increased in recurrent ovarian cancers); Y519-p increased (increased in recurrent ovarian cancers); PMID 26096845

Disease: ovarian cancer
